GZMA: pathway-derived functional interactions
Reactome functional interaction network. Organism: Homo sapiens.

- GZMA acts on [activation] ANP32A, APE1, CDK4, HMGB2, NME2.
- GZMA is acted on by [activation] PRF1.
- GZMA is functionally linked, without direction, to [same complex, shared input] JAK2.